Equation: S-(1-hydroxy-2-oxoethyl)-L-cysteinyl-[protein] + H2O = glycolate + L-cysteinyl-[protein] + H(+)
Left side:
- S-(1-hydroxy-2-oxoethyl)-L-cysteinyl-[protein]: GENERIC:14846; reactive part S-(1-hydroxy-2-oxoethyl)-L-cysteine residue (CHEBI:141555)
- H2O [water]: CHEBI:15377; formula H2O, charge 0; SMILES O
Right side:
- glycolate: CHEBI:29805; formula C2H3O3, charge -1; SMILES O=C([O-])CO
- L-cysteinyl-[protein]: GENERIC:10131; reactive part L-cysteine residue (CHEBI:29950)
- H(+) [hydron]: CHEBI:15378; formula H, charge 1; SMILES [H+]
Reaction SMILES (left to right): *N[C@@H](CSC(O)C([H])=O)C(*)=O.[H]O[H]>>O=C([O-])CO.*N[C@@H](CS)C(*)=O.[H+]
Status: approved, chemically balanced.

Enzymes curated in Swiss-Prot (56 proteins, 54 organisms):
- Escherichia coli (strain K12): hchA (P31658; experimental; PMID:26102038, PMID:26774339); yhbO (P45470; curator inference; PMID:26774339); yajL (Q46948; curator inference; PMID:26774339)
- Homo sapiens (Human): PARK7 (Q99497; experimental; PMID:25416785)
- Bos taurus (Bovine): PARK7 (Q5E946; by similarity)
- Chlorocebus aethiops (Green monkey) (Cercopithecus aethiops): PARK7 (Q95LI9; by similarity)
- Danio rerio (Zebrafish) (Brachydanio rerio): park7 (Q5XJ36; by similarity)
- Escherichia coli (strain 55989 / EAEC): hchA (B7L8Y4; by sequence model)
- Escherichia coli (strain ATCC 8739 / DSM 1576 / NBRC 3972 / NCIMB 8545 / WDCM 00012 / Crooks): hchA (B1IZU5; by sequence model)
- Escherichia coli (strain K12 / DH10B): hchA (B1X6B7; by sequence model)
- Escherichia coli (strain K12 / MC4100 / BW2952): hchA (C4ZQN7; by sequence model)
- Escherichia coli (strain SE11): hchA (B6I112; by sequence model)
- Escherichia coli (strain SMS-3-5 / SECEC): hchA (B1LQP2; by sequence model)
- Escherichia coli (strain UTI89 / UPEC): hchA (Q1RAH5; by sequence model)
- Escherichia coli O139:H28 (strain E24377A / ETEC): hchA (A7ZN88; by sequence model)
- Escherichia coli O157:H7: hchA (Q8XB78; by sequence model)
- Escherichia coli O157:H7 (strain EC4115 / EHEC): hchA (B5YSJ3; by sequence model)
- Escherichia coli O17:K52:H18 (strain UMN026 / ExPEC): hchA (B7NBV8; by sequence model)
- Escherichia coli O1:K1 / APEC: hchA (A1ACB2; by sequence model)
- Escherichia coli O45:K1 (strain S88 / ExPEC): hchA (B7MCM0; by sequence model)
- Escherichia coli O6:H1 (strain CFT073 / ATCC 700928 / UPEC): hchA (P59331; by sequence model)
- Escherichia coli O6:K15:H31 (strain 536 / UPEC): hchA (Q0TGM8; by sequence model)
- Escherichia coli O7:K1 (strain IAI39 / ExPEC): hchA (B7NRB5; by sequence model)
- Escherichia coli O8 (strain IAI1): hchA (B7M3A5; by sequence model)
- Escherichia coli O81 (strain ED1a): hchA (B7MWF3; by sequence model)
- Escherichia coli O9:H4 (strain HS): hchA (A8A1G6; by sequence model)
- Gallus gallus (Chicken): PARK7 (Q8UW59; by similarity)
- Mesocricetus auratus (Golden hamster): PARK7 (Q7TQ35; by similarity)
- Mus musculus (Mouse): Park7 (Q99LX0; by similarity)
- Pseudomonas aeruginosa (strain ATCC 15692 / DSM 22644 / CIP 104116 / JCM 14847 / LMG 12228 / 1C / PRS 101 / PAO1): hchA (Q9I4K0; by sequence model)
- Pseudomonas aeruginosa (strain LESB58): hchA (B7UX51; by sequence model)
- Pseudomonas aeruginosa (strain UCBPP-PA14): hchA (Q02IV5; by sequence model)
- Pyrococcus abyssi (strain GE5 / Orsay): PYRAB04690 (Q9V1F8; by similarity)
- Pyrococcus furiosus (strain ATCC 43587 / DSM 3638 / JCM 8422 / Vc1): pfpI (Q51732; curator inference; PMID:27530919)
- Pyrococcus horikoshii (strain ATCC 700860 / DSM 12428 / JCM 9974 / NBRC 100139 / OT-3): PH1704 (O59413; by similarity)
- Rattus norvegicus (Rat): Park7 (O88767; by similarity)
- Salmonella typhimurium (strain LT2 / SGSC1412 / ATCC 700720): yajL (P55880; by similarity)
- Shigella boydii serotype 18 (strain CDC 3083-94 / BS512): hchA (B2TWL8; by sequence model)
- Shigella flexneri: hchA (P59332; by sequence model)
- Shigella flexneri serotype 5b (strain 8401): hchA (Q0T3G3; by sequence model)
- Shigella sonnei (strain Ss046): hchA (Q3Z0M5; by sequence model)
- Staphylococcus aureus (strain COL): hchA (Q5HIC4; by sequence model)
- Staphylococcus aureus (strain JH1): hchA (A6TZ28; by sequence model)
- Staphylococcus aureus (strain JH9): hchA (A5IQA5; by sequence model)
- Staphylococcus aureus (strain MRSA252): hchA (Q6GJB7; by sequence model)
- Staphylococcus aureus (strain MSSA476): hchA (Q6GBT6; by sequence model)
- Staphylococcus aureus (strain MW2): hchA (Q8NXY2; by sequence model)
- Staphylococcus aureus (strain Mu3 / ATCC 700698): hchA (A7WYY0; by sequence model)
- Staphylococcus aureus (strain Mu50 / ATCC 700699): hchA (P64312; by sequence model)
- Staphylococcus aureus (strain N315): hchA (P64313; by sequence model)
- Staphylococcus aureus (strain NCTC 8325 / PS 47): hchA (Q2G0M7; by sequence model)
- Staphylococcus aureus (strain Newman): hchA (A6QEK3; by sequence model)
- Staphylococcus aureus (strain USA300 / TCH1516): hchA (A8YZP8; by sequence model)
- Staphylococcus aureus (strain USA300): hchA (Q2FJ89; by sequence model)
- Staphylococcus aureus (strain bovine RF122 / ET3-1): hchA (Q2YSB0; by sequence model)
- Thermococcus kodakarensis (strain ATCC BAA-918 / JCM 12380 / KOD1) (Pyrococcus kodakaraensis (strain KOD1)): TK1284 (Q5JGM7; by similarity)

Literature: PMID:25416785, PMID:26102038, PMID:21696459, PMID:26774339, PMID:7848303

Enzyme classification: EC 3.5.1.124, protein deglycase
Gene Ontology function: GO:0036524 protein deglycase activity
Rhea entry RHEA:57196.
